Automatic matches of the figure's words to Homo sapiens gene names (unchecked): CTNNB1, LEF1, CDH1, CDH2
Automatic matches of the figure's words to Mus musculus gene names (unchecked): Ctnnb1, Lef1, Cdh1, Cdh2

Caption: Residual tumors after insufficient MWA were affected by thermal intervention, which influenced EMT-related markers (down-regulated E-cadherin, up-regulated vimentin and N-cadherin) via snail activated by β-catenin, resulting in EMT of residual tumor, while targeting β-catenin pathway by special inhibitor ICG001 neutralized the EMT phenotype and enhanced metastasis caused by insufficient MWA.
Paper: Insufficient microwave ablation-induced promotion of distant metastasis is suppressed by β-catenin pathway inhibition in breast cancer. Peng Kong, et al. Oncotarget. 2017 Dec 29;8(70):115089-115101. PMC5777756, F8
Pathway figure: Insufficient microwave ablation-induced promotion of distant metastasis is suppressed by Beta-catenin pathway inhibition in breast cancer
